Pathway figure: Protein-Protein Interaction network of enriched genes involved in the cell death pathway in SM-injured versus naïve rabbit corneas
Paper: Current progress in research on ocular injury caused by exposure to vesicants. Marina Gorbatyuk, et al. Prog Retin Eye Res. 2025 Nov;109(NA). PMC12724435, F7
Automatic matches of the figure's words to Homo sapiens gene names (unchecked): ATP2A1, CAPN3, ACTC1, BCL2L14, IL27RA, TP53BP2, FAIM, NTF4, PIP5KL1, PRLR, LRRK2, BIRC7, NOD2, PIK3CG, ARAF, GPR37, SNCAIP, TNFSF12, ANKRD1, BCL2L12, BCL2L11, HIPK1, FANK1, ANKLE2, PAK5, RIPK2, HSH2D, XAF1, TNIP2, IER3, CLEC5A, TNFAIP3, GDNF, TCIM, BARHL1, EYA1, DLX1, SYK, SHC4, HRK, PSEN1, STAT5B, BMPR1B, BID, FLT4, BIRC6, SNCA, NGF, INPP5D, RAD18, FYN, ZBTB16, CSF1, HCK, CD28, CLEC7A, IL7R, PRKCQ, ACVR1C, IFT57, CXCL10, PLK3, NCK1, NF1, CASP1, FAS, PLCG2, CXCR2, BCL6, SIX1, SYNGAP1, BACE1, CASP3, CSF1R, GATA1, NOX1, NCKAP1L, LCK, AIFM3, RIPK1, EIF2AK2, DAPK2, TNF, SMAD5, PLK1, HGF, VEGFA, IL1B, IL1A, SKIL, SOX9, CTLA4, HMOX1, CCN1, FASLG, HCLS1, CD74, DNAJC3, PTPRC, BMP2, CD27, CD274, TNFRSF21, MMP9, BRCA2, CCL19, PRF1, HDAC1, HS1BP3, CORO1A, CD36, SERPINE1, TFRC, LEF1, POLB, BRCA1, RARB, SNX6, LRP8, CDH5, GCLC, CCL21, ADIPOQ, DKK1, ECSCR, WNT5A, IDO1, IKZF3, ARG2, PTH, MLLT11, ALDH1A2, FXN, TAOK1, CIDEB, ITGA4, APBB1, CIDEA, SRGN, WNT1, WNT10B, S100A9, ANGPTL4, LGALS1, S100A8, EMP3, INHBA

Caption: Protein-Protein Interaction network of enriched genes involved in the cell death pathway in SM-injured versus naïve rabbit corneas. The network was generated using Cytoscape and the cytoHubba plugin was used to identify the influential nodes within the network. Nodes are colored based on their influence, with red indicating highly influential node that play a critical role within the network. Edges represent interactions between proteins, that emphasize the interconnectedness of the nodes implicated in cell death processes following mustard gas exposure (adapted from Sinha et al., 2025). (For interpretation of the references to color in this figure legend, the reader is referred to the Web version of this article.)
